Data on one enzyme class from the literature (BRENDA) (part 15 of 20)
Reaction: catalyses the rearrangement of -S-S- bonds in proteins

pH optimum:
- PDI has a greater relative impact on isomerization reactions and consequently the structure-forming step in oxidative folding at pH 7, as opposed to pHs 8 and 9; Rattus norvegicus [Wang 2008c]
- 10 (ATPase activity); Pyrococcus furiosus [Pedone 2004]
- 2.5 (assay at with substrate AppA, DsbC); Escherichia coli [Berkmen 2005]
- 4.5 (assay at with substrate Agp mutant, DsbC); Escherichia coli [Berkmen 2005]
- 6.5 (R120Q mutant shows 59% of wild-type activity at pH 7.5); Homo sapiens [Lappi 2003]
- 6.5 (assay at); Amblyomma variegatum [Knizetova 2006]
- 6.5 (pH optimum for the reductase activity of recombinant PDI); Entamoeba histolytica [Ramos 2011]
- 6.5 (substrate NRCSQGSCWN); Homo sapiens [Alanen 2003]
- 7; Homo sapiens [Caba 2018]
- 7 (assay at); Bos taurus, Rattus norvegicus, Neospora caninum, Homo sapiens, Escherichia coli [Liu 2004, Solovyov 2004, Mueller 2008, Alanen 2006, Tapley 2007]
- 7 (assay at, oxidoreductase and isomerase activity); Pyrococcus furiosus [Pedone 2004]
- 7.4 (assay at); Bos taurus, Homo sapiens [Bellisola 2004, Tian 2004]
- 7.4-7.6; Chlamydomonas reinhardtii [Kaska 1990]
- 7.5; Bos taurus [Hillson 1980]
- 7.5 (assay at); Escherichia coli, Bos taurus, Oldenlandia affinis, Schizosaccharomyces pombe, Rattus norvegicus, Mus musculus, Glycine max [Hiniker 2005, Ado 2006, Gruber 2007, Kim 2006, Tamang 2009, Iwasaki 2009, Lee 2010b, Lahav 2009]
- 7.5 (isomerase activity assay at); Conus marmoreus [Wang 2007]
- 7.5-7.8; Gallus gallus [Brockway 1984]
- 7.5-9; Bos taurus [Kajino 1998]
- 8; Glycine max [Kainuma 1995]
- 8 (assay at); Saccharomyces cerevisiae, Homo sapiens, Rattus norvegicus, Leishmania amazonensis [Xiao 2004, Wilkinson 2005, Zhao 2005, Hiroi 2006, Hong 2007]
- 8 (isomerase assay at); Homo sapiens [Fu 2010]
- 8 (pH optimum for the oxidase activity of recombinant PDI); Entamoeba histolytica [Ramos 2011]
- 8 (refolding activity assay at); Conus marmoreus [Wang 2007]
- 8-8.2 (assay at); Rattus norvegicus [Pal 2010]
- 8-9; Humicola insolens [Kajino 1998]
- 8.5; Saccharomyces cerevisiae [Mizunaga 1990]
- 8.6 (assay at); Sus scrofa [Akama 2010]

pH range:
- 4.5-7.5 (approx. 50% of maximal activity at pH 5.5, approx. 75% of maximal activity at pH 7.5); Homo sapiens [Lappi 2003]
- 5-7 (approx. 50% of maximal activity at pH 5.5, approx. 80% of maximal activity at pH 7.0, oxidation of NRCSQGSCWN); Homo sapiens [Alanen 2003]
- 7-10.5 (ATPase activity is maximal at basic pH); Pyrococcus furiosus [Pedone 2004]
- 7-9 (pH 7: about 50% of maximal activity, pH 9: about 60% of maximal activity); Glycine max [Kainuma 1995]
- 7.2-8 (activities are greater than 50% in this range); Bos taurus [Hillson 1980]
- 7.5-9 (pH 7.5: about 20% of maximal activity, pH 9.0: about 80% of maximal activity); Saccharomyces cerevisiae [Mizunaga 1990]

Temperature optimum:
- 22 °C (assay at room temprature); Humicola insolens [Nohara 2007]
- 25 °C; Conus caracteristicus, Conus coronatus, Conus ebraeus, Conus lividus, Conus miles, Conus quercinus, Conus striatus, Conus tessulatus, Conus textile, Conus varius, Conus vexillum, Conus planorbis [Wang 2017]
- 25 °C (assay at); Homo sapiens, Saccharomyces cerevisiae, Escherichia coli, Rattus norvegicus, Oldenlandia affinis, Glycine max [Tian 2004, Xiao 2004, Wilkinson 2005, Zhao 2005, Hiniker 2005, Hiroi 2006, Gruber 2007, Pal 2010, Iwasaki 2009]
- 25 °C (isomerase assay at); Homo sapiens [Fu 2010]
- 28-30 °C; Chlamydomonas reinhardtii [Kaska 1990]
- 30 °C; Bos taurus [Kajino 1998]
- 30 °C (assay at); Saccharolobus solfataricus, Haemaphysalis longicornis [Pedone 2006, Liao 2007]
- 30 °C (assay at, oxidoreductase and isomerase activity); Pyrococcus furiosus [Pedone 2004]
- 37 °C (assay at); Bos taurus, Escherichia coli, Sus scrofa, Cricetulus griseus, Homo sapiens [Bellisola 2004, Berkmen 2005, Akama 2010, Abromaitis 2009, Lahav 2009]
- 37 °C (in vivo assay at); Homo sapiens [Bell 2007]
- 38 °C (assay at); Bos taurus [Liu 2004]
- 40 °C; Humicola insolens [Kajino 1998]
- 45 °C (assay at); Bos taurus [Ado 2006]
- 90 °C (ATPase activity); Pyrococcus furiosus [Pedone 2004]

Temperature range:
- 45-75 °C (for the oxidation activity); Pyrococcus furiosus [Pedone 2004]
- 45-90 °C (for the ATPase activity); Pyrococcus furiosus [Pedone 2004]

pI:
- 4.7 (calculated from amino acid sequence); Angiostrongylus cantonensis [Liu 2012]
- 4.7 (calculated from sequence); Saccharolobus solfataricus [Pedone 2006]
- 5 (calculated from amino acid sequence); Arabidopsis thaliana [Yuen 2016]
- 6.1 (calculated from amino acid sequence); Schistosoma japonicum [Cao 2014]
- 6.6 (PDI C-terminal extension domain, isoelectric focusing); Oldenlandia affinis [Gruber 2007]
- 6.64 (isoelectric focusing); Amblyomma variegatum [Knizetova 2006]

pH stability:
- 10 (1 h, 0°C or 37°C, highest stability); Glycine max [Kainuma 1995]
- 5 (stable); Humicola insolens [Kajino 1998]
- 5 (unstable); Bos taurus [Kajino 1998]

Thermal stability:
- the enzyme is highly thermostable; Pyrococcus furiosus [Pedone 2004]
- 25 °C (t1/2: 27 days); Humicola insolens [Kajino 1998]
- 25 °C (t1/2: 9 days); Bos taurus [Kajino 1998]
- 50 °C (15 min, partially purified enzyme, stable); Chlamydomonas reinhardtii [Kaska 1990]
- 50 °C (after 30 min at 50°C, the enzyme retains half of its enzyme activity); Conus caracteristicus, Conus coronatus, Conus ebraeus, Conus lividus, Conus miles, Conus quercinus, Conus striatus, Conus tessulatus, Conus textile, Conus varius, Conus vexillum, Conus planorbis [Wang 2017]
- 50 °C (pH 7.5, 1 h, stable up to); Glycine max [Kainuma 1995]
- 57 °C (15 min, partially purified enzyme, 25% loss of activity); Chlamydomonas reinhardtii [Kaska 1990]
- 60 °C (pH 7.5, 1 h, about 45% loss of activity); Glycine max [Kainuma 1995]
- 62 °C (15 min, partially purified enzyme, 50% loss of activity); Chlamydomonas reinhardtii [Kaska 1990]
- 70 °C (stable above); Humicola insolens [Kajino 1998]
- 70-75 °C (CxRP2 is heat sensitive losing substantial activity after 30 min at 70-75 °C, overview); Rattus norvegicus [Tamang 2009]
- 70-75 °C (CxRP2 is heat sensitive losing substantial activity after 30 min at 70-75°C, overview); Mus musculus [Tamang 2009]
- 80 °C (pH 7.5, 1 h, about 70% loss of activity); Glycine max [Kainuma 1995]

Stability:
- enzyme stability is considerably higher in endosperm isolated 40 days after anthesis than in mature wheat; Triticum aestivum [De Azevedo 1984]
- reduced enzyme is more stable than oxidized enzyme; Escherichia coli [Wunderlich 1993]
- stable to 0.2 M guanidine hydrochloride; Humicola insolens [Kajino 1998]
- unstable to 0.2 M guanidine hydrochloride; Bos taurus [Kajino 1998]

Storage:
- -20°C, enzyme concentrated to 1.5-2 mg/ml, stable for at least 6 months; Rattus norvegicus [Gilbert 1991]
- -20°C, freeze-dried enzyme, 30% loss of activity after 9 months; Bos taurus [Hillson 1984]
- -20°C, freeze-dried form, stable for at least 1 year; Bos taurus [Rowling 1994]
- -20°C, indefinitely stable; Triticum aestivum [De Azevedo 1984]
- -20°C, stable for several months; Gallus gallus [Kivirikko 1987]
- 4°C, 1 mM phenylmethylsulfonyl fluoride, 0.5 mM DTT, 20% w/v glycerol, half-life: 20 days; Triticum aestivum [De Azevedo 1984]

Oxidation stability:
- PDI active site can be reduced by glutathion; Homo sapiens [Schwaller 2003]
- PDI can be reduced by dithiothreitol; Homo sapiens [Lumb 2002]

Crystal structure:
- crystal structure of reduced and oxidized enzyme; Escherichia coli [Guddat 1998]
- ERp57 and its isolated bb' and b' domains in complex with the lectin chaperone calnexin, hanging drop vapour diffusion method, equilibration of 14 mg/ml protein in 50 mM Tris-HCl, 0.15 M NaCl, 1 mM DTT, pH 7.5, against 30% w/v PEG 3350, 0.1 M (NH4)2SO4, 0.1 M HEPES buffer, pH 7.5, for 1-3 days at 20°C, X-ray diffraction structure determination and analysis at 2.0 A resoution; Homo sapiens [Kozlov 2006]
- hanging drop vapor diffusion method, using 0.01 M zinc chloride, 20% (w/v) polyethylene glycol 6000, and 0.1 M Tris-HCl (pH 8.0); Homo sapiens [Kozlov 2010]
- hanging drop vapor diffusion method, using 0.2 M ammonium sulfate, 0.1 M bis-Tris pH 5.5, 25% (w/v) PEG 3350; Homo sapiens [Gulerez 2012]
- hanging drop vapor diffusion method, using 24% (w/v) PEG 4000, 100 mM sodium acetate, pH 6.4, 25 mM sodium citrate, pH 6.4, and 17% (v/v) glycerol; Saccharomyces cerevisiae [Biran 2014]
- hanging-drop vapour-diffusion, mixing of 0.003 ml protein solution i.e. 15 mg/ml protein, 25 mM HEPES, pH 7.5 with 0.003 mL reservoir solution containing 20-23% polyethylene glycol 5000, 200 mM ammonium acetate, 100 mM HEPES, pH 7.5 and 5% glycerol; Homo sapiens [Wang 1999]
- in complex with alpha-synuclein, using 0.1 M HEPES buffer (pH 7.5) containing 25% (w/v) PEG3350; Humicola insolens [Yagi-Utsumi 2015]
- molecular modeling offers a role for the conserved residue R103 in coordinating the oxidative transition-state complex; Homo sapiens [Hernandez 2008]
- N-terminally truncated form of the protomer with two helices of the trimerization stem removed, generating a protein with dithiol oxidase rather than disulfide isomerase activity, hanging drop vapor diffusion method, using 0.1 M HEPES pH 7, 32%(v/v) Jeffamine M-600; Proteus mirabilis [Furlong 2019]
- purified native and selenomethionine-labeled DsbG in oxidized and in redox-mixed state, DsbG is oxidized by 1.7 mM (1,10-phenanthroline)Cu(II), crystallization in 20% PEG 4000, 0.1 M sodium citrate, pH 3.8-4.2, and 0.2 M ammonium sulfate, X-ray diffraction structure determination and analysis at 1.7-2.0 A resolution; Escherichia coli [Heras 2004]
- purified recombinant b and b' domains and the bb' fragments of ERp57 and ERp72, hanging drop vapor diffusion method, 0.002 ml protein solution containing 10 mg/ml protein in 50 mM Tris-HCl, pH 7.5, 0.15 M NaCl, and 1 mM DTT, are mixed with 0.002 ml reservoir solution containing 18% w/v PEG MME 2000, 25% glycerol, and 0.1 M Tris, pH 8.0, suspended over 1 ml reservoir solution, 1-3 days, 20°C, X-ray diffraction structure determination and analysis at 1.9 A resolution, overview; Rattus norvegicus [Kozlov 2009]
- purified recombinant His6-tagged DsbC and DsbG dimerization domains, sitting drop vapour-diffusion method, 4-6 mg/ml protein in 25 mM HEPES, pH 7.5, 150 mM NaCl, 0.001 ml of protein and of reservoir solution, containing 2.0 M Li2SO4, 0.1 M MgSO4 and 5% 2-propanol, pH 4.5, are mixed, for crystallization of DsbG also addition of 0.2 M CdCl2 and 33% MPD, X-ray diffraction structure determination and analysis at 2.0 and 1.9 A, respectively; Escherichia coli [Yeh 2007]
- purified recombinant reduced DsbC, hanging drop vapour diffusion method, the reservoir solution contains 0.2 M Li2SO4, o.1 M Tris, pH8.4, and 20% PEG 4000, 0.0015 ml of protein and of reservoir solution are mixed, X-ray diffraction reduced structure determination and analysis at 2.5 A resolution; Escherichia coli [Banaszak 2004]
- purified recombinant residues 23-522 of PDI1, X-ray diffraction structure determination and analysis at 2.4 A resolution, modeling; Saccharomyces cerevisiae [Tian 2006]
- sitting drop vapor diffusion method, using 30% (w/v) PEG 8000, 0.1 M MES buffer, pH 6.0, 80 mM calcium acetate; Naumovozyma dairenensis [Biran 2014]
- small angle X-ray scattering analysis of purified recombinant wild-type and deletion mutant PDIs, structure modeling, the enzyme forms an approximately flat elliptical cylinder; Homo sapiens [Li 2005]
- to 3.7 A resolution. PDI is a highly flexible molecule with its catalytic domains, a and a', representing two mobile arms connected to a more rigid core composed of the b and b' domains. The linker between the a domain and the core is more susceptible to degradation than that connecting the a' domain to the core. Molecular flexibility is essential for the enzymatic activity in vitro and in vivo; Saccharomyces cerevisiae [Tian 2008]

Cloning:
- baculovirus expression system; Homo sapiens [Bourdi 1995]
- cDNA cloning from library, DNA and amino acid sequence determination and analysis, genetic structure comparison and phylogenetic tree; Penaeus vannamei [Vargas-Albores 2009]
- cloning from RNA by 3' race RT-PCR, DNA and amino acid sequence determination and analysis, sequence comparison, expression as GST-tagged or His-tagged enzyme in Escherichia coli strain BL21(DE3); Amblyomma variegatum [Knizetova 2006]
- cloning of cDNA; Homo sapiens [Darby 1999]
- cloning of the a and a' domain, expression in Escherichia coli; Homo sapiens [Darby 1995]
- coexpression of wild-type or mutant AGR2 with cysteine-rich regions of MUC2; Mus musculus [Park 2009]
- DNA and amino acid sequence determination and analysis, sequence comparison and phylogenetic analysis, expression of the enzyme fused to the human tissue plasminogen activator signal sequence in Escherichia coli strain DH10B; Plasmodium berghei, Plasmodium vivax, Plasmodium knowlesi, Plasmodium yoelii [Mahajan 2006]
- DNA and amino acid sequence determination and anaylsis, phylogenetic tree, expression in Escherichia coli as a soluble cytoplasmic protein; Conus marmoreus [Wang 2007]
- DNA and amino acid sequence determination, expression of His-tagged enzyme in Escherichia coli strain DH5alpha; Rattus norvegicus [Hiroi 2006]
- DNA sequence determination of PDI-1 and PDI-2, which show low overall identity, genomic organization and expression analysis in Trypanosoma brucei, expression of both enzyme forms as GST-tagged proteins in Escherichia coli; Trypanosoma brucei [Rubotham 2005]
- DNA sequence determination of testis-specific PDILT, expression in HeLa cells endoplasmic reticulum as Myc-tagged protein; Mus musculus [van Lith 2005]
- DNA sequence determination, expression of GFP-tagged wild-type enzyme and mutants Y53S and K84D in COS-7 cells, expression of C-terminally or N-terminally His6-tagged wild-type and mutant Wind in Escherichia coli strain XL 1-Blue and in Vero cells, the affinity for substrate Pipe is higher with the N-terminally His-tagged enzyme compared to the C-terminally tagged one; Drosophila melanogaster [Barnewitz 2004]
- enzyme form DsbD; Escherichia coli [Missiakas 1995]
- expressed in Escherichia coli; Oryza sativa, Homo sapiens [Onda 2011, Fu 2011]
- expressed in Escherichia coli and Pichia pastoris strain GS115; Triticum aestivum [Cao 2017]
- expressed in Escherichia coli BL21 (DE3) pLysS cells; Homo sapiens [Xu 2013]
- expressed in Escherichia coli BL21 cells; Angiostrongylus cantonensis, Arabidopsis thaliana [Liu 2012, Fan 2018]
- expressed in Escherichia coli BL21(DE3) cells; Humicola insolens, Homo sapiens, Escherichia coli, Triticum aestivum, Schistosoma japonicum, Populus trichocarpa x Populus deltoides, Conus caracteristicus, Conus coronatus, Conus ebraeus, Conus lividus, Conus miles, Conus quercinus, Conus striatus, Conus tessulatus, Conus textile, Conus varius, Conus vexillum, Conus planorbis [Nakasako 2010, Kozlov 2010, Lappi 2011, Yang 2011, Gulerez 2012, Kimura 2015, Cao 2014, Caba 2018, Selles 2017, Wang 2017]
- expressed in Escherichia coli BL21(DE3) pLysS cells; Proteus mirabilis [Furlong 2019]
- expressed in Escherichia coli BL21(DE3)pLysS cells; Oryza sativa Japonica Group [Onda 2014]
- expressed in Escherichia coli disulfide oxidase-deficient cells; Arabidopsis thaliana [Yuen 2016]
- expressed in Escherichia coli Origami B (DE3) cells; Mus musculus, Saccharomyces cerevisiae, Naumovozyma dairenensis [Lin 2015, Biran 2014]
- expressed in Escherichia coli XL1-Blue MRF' cells; Entamoeba histolytica [Ramos 2011]
- expressed in H-1299 lung cancer cells; Homo sapiens [Haefliger 2011]
- expressed in Nicotiana benthamiana leaves; Phytophthora parasitica [Meng 2015]

Enzyme: EC 5.3.4.1: protein disulfide-isomerase.

References:
[Darby 1995] Darby, N.J.; Creighton, T.E. Functional properties of the individual thioredoxin-like domains of protein disulfide isomerase (1995), Biochemistry, 34, 11725-11735.
[Hillson 1984] Hillson, D.A.; Lambert, N.; Freedman, R.B. Formation and isomerization of disulfide bonds in proteins: protein disulfide-isomerase (1984), Methods Enzymol., 107, 281-294.
[De Azevedo 1984] De Azevedo, G.M.V.; Brockway, B.E.; Freedman, R.B.; Greenwell, P.; Roden, L.T. Protein disulphide-isomerase of mature and developing wheat (1984), Biochem. Soc. Trans., 12, 1043.
[Brockway 1984] Brockway, B.E.; Freedman, R.B. Protein disulphide-isomerase of chick-embryo tendon (1984), Biochem. J., 219, 51-59.
[Hillson 1980] Hillson, D.A.; Freedman, R.B. Resolution of protein disulphide-isomerase and glutathione-insulin transhydrogenase activities by covalent chromatography (1980), Biochem. J., 191, 373-388.
[Bourdi 1995] Bourdi, M.; Demady, D.; Martin, J.L.; Jabbour, S.K.; Martin, B.M.; George, J.W.; Pohl, L.R. cDNA cloning and baculovirus expression of the human liver endoplasmic reticulum P58: characterization as a protein disulfide isomerase isoform, but not as a protease or a carnitine acyltransferase (1995), Arch. Biochem. Biophys., 323, 397-403.
[Gilbert 1991] Gilbert, H.F.; Kruzel, M.L.; Lyles, M.M.; Harper, J.W. Expression and purification of recombinant rat protein disulfide isomerase from Escherichia coli (1991), Protein Expr. Purif., 2, 194-198.
[Rowling 1994] Rowling, P.J.E.; McLaughlin, S.H.; Pollock, G.S.; Freedman, R.B. A single purification procedure for the major resident proteins of the ER lumen: endoplasmin, BiP, calreticulin, and protein disulfide isomerase (1994), Protein Expr. Purif., 5, 331-336.
[Kainuma 1995] Kainuma, K.; Ookura, T.; Kawamura, Y. Purification and characterization of protein disulfide isomerase from soybean (1995), J. Biochem., 117, 208-215.
[Kaska 1990] Kaska, D.D.; Kivirikko, K.I.; Myllylä, R. Purification and characterization of protein disulfide-isomerase from the unicellular green alga Chlamydomonas reinhardii (1990), Biochem. J., 268, 63-68.
[Kajino 1998] Kajino, T.; Miyazaki, C.; Asami, O.; Hirai, M.; Yamada, Y.; Udaka, S. Thermophilic fungal protein disulfide isomerase (1998), Methods Enzymol., 290, 50-59.
[Wunderlich 1993] Wunderlich, M.; Jaenicke, R.; Glockshuber, R. The redox properties of protein disulfide isomerase (DsbA) of Escherichia coli results from a tense conformation of its oxidized form (1993), J. Mol. Biol., 233, 559-566.
[Mizunaga 1990] Mizunaga, T.; Katakura, Y.; Miura, T.; Maruyama, Y. Purification and characterization of yeast protein disulfide isomerase (1990), J. Biochem., 108, 846-851.
[Missiakas 1995] Missiakas, D.; Schwager, F.; Raina, S. Identification and characterization of a new disulfide isomerase-like protein (DsbD) in Escherichia coli (1995), EMBO J., 14, 3415-3424.
[Guddat 1998] Guddat, L.W.; Bardwell, J.C.A.; Martin, J.L. Crystal structures of reduced and oxidized DsbA: investigation of domain motion and thiolate stabilization (1998), Structure, 6, 757-767.
[Kivirikko 1987] Kivirikko, K.I.; Myllylä, R. Recent developments in posttranslational modification: intracellular processing (1987), Methods Enzymol., 144, 96-114.
[Wang 1999] Wang, X.Q.; Gui, L.L.; Dai, Y.; Wang, C.C.; Chang, W.R.; Liang, D.C. Purification, crystallization and preliminary crystallographic studies on the N-terminal fragment of human protein disulfide isomerase (1999), Acta Crystallogr. Sect. D, 55, 1958-1960.
[Lumb 2002] Lumb, R.A.; Bulleid, N.J. Is protein disulfide isomerase a redox-dependent molecular chaperone? (2002), EMBO J., 21, 6763-6770.
[Darby 1999] Darby, N.J.; van Straaten, M.; Penka, E.; Vincentelli, R.; Kemmink, J. Identifying and characterizing a second structural domain of protein disulfide isomerase (1999), FEBS Lett., 448, 167-172.
[Alanen 2003] Alanen, H.I.; Williamson, R.A.; Howard, M.J.; Lappi, A.K.; Jaentti, H.P.; Rautio, S.M.; Kellokumpu, S.; Ruddock, L.W. Functional characterization of ERp18, a new endoplasmic reticulum-located thioredoxin superfamily member (2003), J. Biol. Chem., 278, 28912-28920.
[Schwaller 2003] Schwaller, M.; Wilkinson, B.; Gilbert, H.F. Reduction-reoxidation cycles contribute to catalysis of disulfide isomerization by protein-disulfide isomerase (2003), J. Biol. Chem., 278, 7154-7159.
[Lappi 2003] Lappi, A.K.; Lensink, M.F.; Alanen, H.I.; Salo, K.E.H.; Lobell, M.; Juffer, A.H.; Ruddock, L.W. A conserved arginine plays a role in the catalytic cycle of the protein disulphide isomerases (2003), J. Mol. Biol., 335, 283-295.
[Banaszak 2004] Banaszak, K.; Mechin, I.; Frost, G.; Rypniewski, W. Structure of the reduced disulfide-bond isomerase DsbC from Escherichia coli (2004), Acta Crystallogr. Sect. D, 60, 1747-1752.
[Bellisola 2004] Bellisola, G.; Fracasso, G.; Ippoliti, R.; Menestrina, G.; Rosen, A.; Solda, S.; Udali, S.; Tomazzolli, R.; Tridente, G.; Colombatti, M. Reductive activation of ricin and ricin A-chain immunotoxins by protein disulfide isomerase and thioredoxin reductase (2004), Biochem. Pharmacol., 67, 1721-1731.
[Liu 2004] Liu, X.W.; Sok, D.E. Inactivation of protein disulfide isomerase by alkylators including alpha,beta-unsaturated aldehydes at low physiological pHs (2004), Biol. Chem., 385, 633-637.
[Tian 2006] Tian, G.; Xiang, S.; Noiva, R.; Lennarz, W.J.; Schindelin, H. The crystal structure of yeast protein disulfide isomerase suggests cooperativity between its active sites (2006), Cell, 124, 61-73.
[Pedone 2004] Pedone, E.; Ren, B.; Ladenstein, R.; Rossi, M.; Bartolucci, S. Functional properties of the protein disulfide oxidoreductase from the archaeon Pyrococcus furiosus: a member of a novel protein family related to protein disulfide-isomerase (2004), Eur. J. Biochem., 271, 3437-3448.
[Barnewitz 2004] Barnewitz, K.; Guo, C.; Sevvana, M.; Ma, Q.; Sheldrick, G.M.; S๖ling, H.D.; Ferrari, D.M. Mapping of a substrate binding site in the protein disulfide isomerase-related chaperone Wind based on protein function and crystal structure (2004), J. Biol. Chem., 279, 39829-39837.
[Tian 2004] Tian, R.; Li, S.J.; Wang, D.L.; Zhao, Z.; Liu, Y.; He, R.Q. The acidic C-terminal domain stabilizes the chaperone function of protein disulfide isomerase (2004), J. Biol. Chem., 279, 48830-48835.
[Xiao 2004] Xiao, R.; Wilkinson, B.; Solovyov, A.; Winther, J.R.; Holmgren, A.; Lundstrom-Ljung, J.; Gilbert, H.F. The contributions of protein disulfide isomerase and its homologues to oxidative protein folding in the yeast endoplasmic reticulum (2004), J. Biol. Chem., 279, 49780-49786.
[Rubotham 2005] Rubotham, J.; Woods, K.; Garcia-Salcedo, J.A.; Pays, E.; Nolan, D.P. Characterization of two protein disulfide isomerases from the endocytic pathway of bloodstream forms of Trypanosoma brucei (2005), J. Biol. Chem., 280, 10410-10418.
[Berkmen 2005] Berkmen, M.; Boyd, D.; Beckwith, J. The nonconsecutive disulfide bond of Escherichia coli phytase (AppA) renders it dependent on the protein-disulfide isomerase, DsbC (2005), J. Biol. Chem., 280, 11387-11394.
[Wilkinson 2005] Wilkinson, B.; Xiao, R.; Gilbert, H.F. A structural disulfide of yeast protein-disulfide isomerase destabilizes the active site disulfide of the N-terminal thioredoxin domain (2005), J. Biol. Chem., 280, 11483-11487.
[Zhao 2005] Zhao, T.J.; Ou, W.B.; Xie, Q.; Liu, Y.; Yan, Y.B.; Zhou, H.M. Catalysis of creatine kinase refolding by protein disulfide isomerase involves disulfide cross-link and dimer to tetramer switch (2005), J. Biol. Chem., 280, 13470-13476.
[van Lith 2005] van Lith, M.; Hartigan, N.; Hatch, J.; Benham, A.M. PDILT, a divergent testis-specific protein disulfide isomerase with a non-classical SXXC motif that engages in disulfide-dependent interactions in the endoplasmic reticulum (2005), J. Biol. Chem., 280, 1376-1383.
[Hiniker 2005] Hiniker, A.; Collet, J.F.; Bardwell, J.C. Copper stress causes an in vivo requirement for the Escherichia coli disulfide isomerase DsbC (2005), J. Biol. Chem., 280, 33785-33791.
[Li 2005] Li, S.J.; Hong, X.G.; Shi, Y.Y.; Li, H.; Wang, C.C. Annular arrangement and collaborative actions of four domains of protein disulfide isomerase - A small angle X-ray scattering study in solution (2005), J. Biol. Chem., 281, 6581-6588.
[Heras 2004] Heras, B.; Edeling, M.A.; Schirra, H.J.; Raina, S.; Martin, J.L. Crystal structures of the DsbG disulfide isomerase reveal an unstable disulfide (2004), Proc. Natl. Acad. Sci. USA, 101, 8876-8881.
[Solovyov 2004] Solovyov, A.; Gilbert, H.F. Zinc-dependent dimerization of the folding catalyst, protein disulfide isomerase (2004), Protein Sci., 13, 1902-1907.
[Yeh 2007] Yeh, S.M.; Koon, N.; Squire, C.; Metcalf, P. Structures of the dimerization domains of the Escherichia coli disulfide-bond isomerase enzymes DsbC and DsbG (2007), Acta Crystallogr. Sect. D, 63, 465-471.
[Bell 2007] Bell, S.E.; Shah, C.M.; Gordge, M.P. Protein disulfide-isomerase mediates delivery of nitric oxide redox derivatives into platelets (2007), Biochem. J., 403, 283-288.
[Ado 2006] Ado, K.; Takeda, N.; Kikuchi, M.; Taniguchi, Y. The pressure effect on the structure and functions of protein disulfide isomerase (2006), Biochim. Biophys. Acta, 1764, 586-592.
[Hiroi 2006] Hiroi, T.; Okada, K.; Imaoka, S.; Osada, M.; Funae, Y. Bisphenol A binds to protein disulfide isomerase and inhibits its enzymatic and hormone-binding activities (2006), Endocrinology, 147, 2773-2780.
[Mueller 2008] Mueller, J.; Naguleswaran, A.; Mueller, N.; Hemphill, A. Neospora caninum: Functional inhibition of protein disulfide isomerase by the broad-spectrum anti-parasitic drug nitazoxanide and other thiazolides (2008), Exp. Parasitol., 118, 80-88.
[Pedone 2006] Pedone, E.; Limauro, D.; D'Alterio, R.; Rossi, M.; Bartolucci, S. Characterization of a multifunctional protein disulfide oxidoreductase from Sulfolobus solfataricus (2006), FEBS J., 273, 5407-5420.
[Wang 2007] Wang, Z.Q.; Han, Y.H.; Shao, X.X.; Chi, C.W.; Guo, Z.Y. Molecular cloning, expression and characterization of protein disulfide isomerase from Conus marmoreus (2007), FEBS J., 274, 4778-4787.
[Knizetova 2006] Knizetova, P.; Vancova, I.; Kocakova, P.; Slovak, M.; Proost, P.; Kopacek, J. New member of the protein disulfide isomerase (PDI) family identified in Amblyomma variegatum tick (2006), Insect Biochem. Mol. Biol., 36, 943-953.
[Liao 2007] Liao, M.; Hatta, T.; Umemiya, R.; Huang, P.; Jia, H.; Gong, H.; Zhou, J.; Nishikawa, Y.; Xuan, X.; Fujisaki, K. Identification of three protein disulfide isomerase members from Haemaphysalis longicornis tick (2007), Insect Biochem. Mol. Biol., 37, 641-654.
[Mahajan 2006] Mahajan, B.; Noiva, R.; Yadava, A.; Zheng, H.; Majam, V.; Mohan, K.V.; Moch, J.K.; Haynes, J.D.; Nakhasi, H.; Kumar, S. Protein disulfide isomerase assisted protein folding in malaria parasites (2006), Int. J. Parasitol., 36, 1037-1048.
[Alanen 2006] Alanen, H.I.; Williamson, R.A.; Howard, M.J.; Hatahet, F.S.; Salo, K.E.; Kauppila, A.; Kellokumpu, S.; Ruddock, L.W. ERp27, a new non-catalytic endoplasmic reticulum-located human protein disulfide isomerase family member, interacts with ERp57 (2006), J. Biol. Chem., 281, 33727-33738.
[Tapley 2007] Tapley, T.L.; Eichner, T.; Gleiter, S.; Ballou, D.P.; Bardwell, J.C. Kinetic characterization of the disulfide bond-forming enzyme DsbB (2007), J. Biol. Chem., 282, 10263-10271.
[Gruber 2007] Gruber, C.W.; Cemazar, M.; Clark, R.J.; Horibe, T.; Renda, R.F.; Anderson, M.A.; Craik, D.J. A novel plant protein-disulfide isomerase involved in the oxidative folding of cystine knot defense proteins (2007), J. Biol. Chem., 282, 20435-20446.
[Nohara 2007] Nohara, D.; Hizikata, H.; Asami, O. Enhancement of the activity of renatured lysozyme by protein disulfide isomerase (2007), J. Biosci. Bioeng., 104, 235-237.
[Kim 2006] Kim, S.J.; Choi, Y.S.; Kim, H.G.; Park, E.H.; Lim, C.J. Cloning, characterization and regulation of a protein disulfide isomerase from the fission yeast Schizosaccharomyces pombe (2006), Mol. Biol. Rep., 33, 187-196.
[Hong 2007] Hong, B.X.; Soong, L. Identification and enzymatic activities of four protein disulfide isomerase (PDI) isoforms of Leishmania amazonensis (2007), Parasitol. Res., 102, 437-446.
[Kozlov 2006] Kozlov, G.; Maattanen, P.; Schrag, J.D.; Pollock, S.; Cygler, M.; Nagar, B.; Thomas, D.Y.; Gehring, K. Crystal structure of the bb domains of the protein disulfide isomerase ERp57 (2006), Structure, 14, 1331-1339.
[Hernandez 2008] Hernandez, G.; Anderson, J.S.; LeMaster, D.M. Electrostatic stabilization and general base catalysis in the active site of the human protein disulfide isomerase a domain monitored by hydrogen exchange (2008), ChemBioChem, 9, 768-778.
[Tian 2008] Tian, G.; Kober, F.X.; Lewandrowski, U.; Sickmann, A.; Lennarz, W.J.; Schindelin, H. The catalytic activity of protein-disulfide isomerase requires a conformationally flexible molecule (2008), J. Biol. Chem., 283, 33630-33640.
[Wang 2008c] Wang, Y.; Narayan, M. pH Dependence of the isomerase activity of protein disulfide isomerase: insights into its functional relevance (2008), Protein J., 27, 181-185.
[Fu 2010] Fu, X.M.; Zhu, B.T. Human pancreas-specific protein disulfide isomerase (PDIp) can function as a chaperone independently of its enzymatic activity by forming stable complexes with denatured substrate proteins (2010), Biochem. J., 429, 157-169.
[Akama 2010] Akama, K.; Horikoshi, T.; Sugiyama, A.; Nakahata, S.; Akitsu, A.; Niwa, N.; Intoh, A.; Kakui, Y.; Sugaya, M.; Takei, K.; Imaizumi, N.; Sato, T.; Matsumoto, R.; Iwahashi, H.; Kashiwabara, S.; Baba, T.; Nakamura, M.; Toda, T. Protein disulfide isomerase-P5, down-regulated in the final stage of boar epididymal sperm maturation, catalyzes disulfide formation to inhibit protein function in oxidative refolding of reduced denatured lysozyme (2010), Biochim. Biophys. Acta, 1804, 1272-1284.
[Tamang 2009] Tamang, D.L.; Alves, B.N.; Elliott, V.; Redelman, D.; Wadhwa, R.; Fraser, S.A.; Hudig, D. Regulation of perforin lysis: implications for protein disulfide isomerase proteins (2009), Cell. Immunol., 255, 82-92.
[Pal 2010] Pal, R.; Gonzalez, V.; Narayan, M. Reshuffling activity of protein disulfide isomerase reduces refolding yield in the structure-forming step of the oxidative protein folding reaction (2010), Chem. Lett., 39, 263-265.
[Vargas-Albores 2009] Vargas-Albores, F.; Martinez-Martinez, A.; Aguilar-Campos, J.; Jimenez-Vega, F. The expression of protein disulfide isomerase from Litopenaeus vannamei hemocytes is regulated by bacterial inoculation (2009), Comp. Biochem. Physiol. D, 4, 141-146.
[Iwasaki 2009] Iwasaki, K.; Kamauchi, S.; Wadahama, H.; Ishimoto, M.; Kawada, T.; Urade, R. Molecular cloning and characterization of soybean protein disulfide isomerase family proteins with nonclassic active center motifs (2009), FEBS J., 276, 4130-4141.
[Lee 2010b] Lee, E.H.; Hyun, D.H.; Park, E.H.; Lim, C.J. A second protein disulfide isomerase plays a protective role against nitrosative and nutritional stresses in Schizosaccharomyces pombe (2010), Mol. Biol. Rep., 37, 3663-3671.
[Abromaitis 2009] Abromaitis, S.; Stephens, R.S. Attachment and entry of Chlamydia have distinct requirements for host protein disulfide isomerase (2009), PLoS Pathog., 5, e1000357.
[Park 2009] Park, S.W.; Zhen, G.; Verhaeghe, C.; Nakagami, Y.; Nguyenvu, L.T.; Barczak, A.J.; Killeen, N.; Erle, D.J. The protein disulfide isomerase AGR2 is essential for production of intestinal mucus (2009), Proc. Natl. Acad. Sci. USA, 106, 6950-6955.
[Kozlov 2009] Kozlov, G.; Maeaettaenen, P.; Schrag, J.D.; Hura, G.L.; Gabrielli, L.; Cygler, M.; Thomas, D.Y.; Gehring, K. Structure of the noncatalytic domains and global fold of the protein disulfide isomerase ERp72 (2009), Structure, 17, 651-659.
[Lahav 2009] Lahav, J.; Karniel, E.; Bagoly, Z.; Sheptovitsky, V.; Dardik, R.; Inbal, A. Coagulation factor XIII serves as protein disulfide isomerase (2009), Thromb. Haemost., 101, 840-844.
[Nakasako 2010] Nakasako, M.; Maeno, A.; Kurimoto, E.; Harada, T.; Yamaguchi, Y.; Oka, T.; Takayama, Y.; Iwata, A.; Kato, K. Redox-dependent domain rearrangement of protein disulfide isomerase from a thermophilic fungus (2010), Biochemistry, 49, 6953-6962.
[Haefliger 2011] Haefliger, S.; Klebig, C.; Schaubitzer, K.; Schardt, J.; Timchenko, N.; Mueller, B.U.; Pabst, T. Protein disulfide isomerase blocks CEBPA translation and is up-regulated during the unfolded protein response in AML (2011), Blood, 117, 5931-5940.
[Ramos 2011] Ramos, M.A.; Mares, R.E.; Magana, P.D.; Rivas, I.D.; Melendez-Lopez, S.G. Entamoeba histolytica: biochemical characterization of a protein disulfide isomerase (2011), Exp. Parasitol., 128, 76-81.
[Kozlov 2010] Kozlov, G.; Azeroual, S.; Rosenauer, A.; Maeaettaenen, P.; Denisov, A.Y.; Thomas, D.Y.; Gehring, K. Structure of the catalytic a0a fragment of the protein disulfide isomerase ERp72 (2010), J. Mol. Biol., 401, 618-625.
[Lappi 2011] Lappi, A.K.; Ruddock, L.W. Reexamination of the role of interplay between glutathione and protein disulfide isomerase (2011), J. Mol. Biol., 409, 238-249.
[Onda 2011] Onda, Y.; Nagamine, A.; Sakurai, M.; Kumamaru, T.; Ogawa, M.; Kawagoe, Y. Distinct roles of protein disulfide isomerase and P5 sulfhydryl oxidoreductases in multiple pathways for oxidation of structurally diverse storage proteins in rice (2011), Plant Cell, 23, 210-223.
[Yang 2011] Yang, J.; Yang, C.; Qiao, C. Overexpression of protein disulfide isomerase DsbA enhanced detoxification of organophosphates and enhanced detectability in the environment following degradation of pesticide residues (2011), World J. Microbiol. Biotechnol., 27, 785-790.
[Gulerez 2012] Gulerez, I.E.; Kozlov, G.; Rosenauer, A.; Gehring, K. Structure of the third catalytic domain of the protein disulfide isomerase ERp46 (2012), Acta Crystallogr. Sect. F, 68, 378-381.
[Fu 2011] Fu, X.; Wang, P.; Zhu, B. Characterization of the estradiol-binding site structure of human pancreas-specific protein disulfide isomerase: Indispensable role of the hydrogen bond between His278 and the estradiol 3-hydroxyl group (2011), Biochemistry, 50, 106-115.
[Liu 2012] Liu, Q.; Yang, X.; Zhang, M.; Wang, L.; Liu, J.; Chen, J.; He, A.; Li, Z.; Wu, Z.; Zhan, X. Molecular characterization and immunolocalization of a protein disulfide isomerase from Angiostrongylus cantonensis (2012), Parasitol. Res., 110, 2501-2507.
[Xu 2013] Xu, L.R.; Liu, X.L.; Chen, J.; Liang, Y. Protein disulfide isomerase interacts with tau protein and inhibits its fibrillization (2013), PLoS ONE, 8, e76657.
[Fan 2018] Fan, F.; Zhang, Y.; Wang, S.; Han, Y.; Wang, L.; Lu, D. Characterization of the oxidative protein folding activity of a unique plant oxidoreductase, Arabidopsis protein disulfide isomerase-11 (2018), Biochem. Biophys. Res. Commun., 495, 1041-1047 .
[Kimura 2015] Kimura, S.; Higashino, Y.; Kitao, Y.; Masuda, T.; Urade, R. Expression and characterization of protein disulfide isomerase family proteins in bread wheat (2015), BMC Plant Biol., 15, 73 .
[Yuen 2016] Yuen, C.Y.; Shek, R.; Kang, B.H.; Matsumoto, K.; Cho, E.J.; Christopher, D.A. Arabidopsis protein disulfide isomerase-8 is a type I endoplasmic reticulum transmembrane protein with thiol-disulfide oxidase activity (2016), BMC Plant Biol., 16, 181 .
[Cao 2014] Cao, X.; Hong, Y.; Zhang, M.; Han, Y.; Wu, M.; Wang, X.; Guo, X.; Li, C.; Lu, K.; Li, H.; Fu, Z.; Lin, J. Cloning, expression and characterization of protein disulfide isomerase of Schistosoma japonicum (2014), Exp. Parasitol., 146, 43-51 .
[Onda 2014] Onda, Y.; Kobori, Y. Differential activity of rice protein disulfide isomerase family members for disulfide bond formation and reduction (2014), FEBS Open Bio, 4, 730-734 .
[Caba 2018] Caba, C.; Khan, H.; Auld, J.; Ushioda, R.; Araki, K.; Nagata, K.; Mutus, B. Conserved residues Lys57 and Lys401 of protein disulfide isomerase maintain an active site conformation for optimal activity Implications for post-translational regulation (2018), Front. Mol. Biosci., 5, 18 .
[Meng 2015] Meng, Y.; Zhang, Q.; Zhang, M.; Gu, B.; Huang, G.; Wang, Q.; Shan, W. The protein disulfide isomerase 1 of Phytophthora parasitica (PpPDI1) is associated with the haustoria-like structures and contributes to plant infection (2015), Front. Plant Sci., 6, 632 .
[Lin 2015] Lin, L.; Gopal, S.; Sharda, A.; Passam, F.; Bowley, S.R.; Stopa, J.; Xue, G.; Yuan, C.; Furie, B.C.; Flaumenhaft, R.; Huang, M.; Furie, B. Quercetin-3-rutinoside inhibits protein disulfide isomerase by binding to its b'x domain (2015), J. Biol. Chem., 290, 23543-23552 .
[Cao 2017] Cao, P.; Wei, N.; Liu, G.; Wang, J.; Xu, Y.; Hu, S. Expression of wheat protein disulfide isomerase in Pichia pastoris and the properties of the recombinant enzyme (2017), Mod. Food Sci. Technol., 33, 77-84 .
[Selles 2017] Selles, B.; Zannini, F.; Couturier, J.; Jacquot, J.P.; Rouhier, N. Atypical protein disulfide isomerases (PDI) Comparison of the molecular and catalytic properties of poplar PDI-A and PDI-M with PDI-L1A (2017), PLoS ONE, 12, e0174753 .
[Biran 2014] Biran, S.; Gat, Y.; Fass, D. The Eps1p protein disulfide isomerase conserves classic thioredoxin superfamily amino acid motifs but not their functional geometries (2014), PLoS ONE, 9, e113431 .
[Wang 2017] Wang, L.; Wang, X.; Ren, Z.; Tang, W.; Zou, Q.; Wang, J.; Chen, S.; Zhang, H.; Xu, A. Oxidative folding of conopeptides modified by Conus protein disulfide isomerase (2017), Protein J., 36, 407-416 .
[Yagi-Utsumi 2015] Yagi-Utsumi, M.; Satoh, T.; Kato, K. Structural basis of redox-dependent substrate binding of protein disulfide isomerase (2015), Sci. Rep., 5, 13909 .
[Furlong 2019] Furlong, E.J.; Kurth, F.; Premkumar, L.; Whitten, A.E.; Martin, J.L. Engineered variants provide new insight into the structural properties important for activity of the highly dynamic, trimeric protein disulfide isomerase ScsC from Proteus mirabilis (2019), Acta Crystallogr. Sect. D, 75, 296-307.